Pathway figure: Sesquiterpenoids Specially Produced by Fungi: Structures, Biological Activities, Chemical and Biosynthesis (2015–2020)
Paper: Sesquiterpenoids Specially Produced by Fungi: Structures, Biological Activities, Chemical and Biosynthesis (2015–2020). Quan Dai, et al. J Fungi (Basel). 2021 Dec;7(12):1026. PMC8705726, S22
Candidate Homo sapiens genes, from OCR of the figure and alias matching: INPP5E

Caption: Complete biosynthetic pathway of asperterpenoids A–C 463–465 (Reference []).
